A biosynthetic gene cluster
Organism: Amycolatopsis regifaucium (NCBI taxon 546365)
Biosynthetic class: NRPS, Type I
Locus: LOBU02000007.1, positions 259653-327583
Annotation: completeness complete, quality questionable.

[e-mail removed]\[e-mail removed]

Genes, in cluster order
- ATP06_0208065 (OKA09416.1; 319 aa, + strand): lactate dehydrogenase. predicted role: biosynthetic, additional; domains 2-Hacid_dh_C
- vanB (ATP06_0208070, OKA09417.1; 346 aa, + strand): D-alanine--(R)-lactate ligase. predicted role: biosynthetic, additional; domains Dala_Dala_lig_N, ATP-grasp_3, Dala_Dala_lig_C, ATP-grasp
- ATP06_0208075 (OKA09418.1; 202 aa, + strand): D-Ala-D-Ala dipeptidase VanX. predicted role: resistance
- ATP06_0208080 (OKA09661.1; 168 aa, + strand): peptidase M15
- ATP06_0208085 (OKA09419.1; 124 aa, - strand): hypothetical protein
- ATP06_0208090 (OKA09420.1; 321 aa, + strand): streptomycin biosynthesis protein
- ATP06_0208095 (OKA09421.1; 274 aa, + strand): prephenate dehydrogenase
- ATP06_0208100 (OKA09422.1; 650 aa, + strand): ABC transporter. predicted role: transport
- ATP06_0208105 (OKA09423.1; 3155 aa, + strand): non-ribosomal peptide synthetase. predicted role: biosynthetic; domain order AMP-binding - PCP - Cglyc - AMP-binding - PCP - Epimerization - TIGR01720 - Condensation_DCL - AMP-binding - PCP - NRPS-COM_Cterm
- ATP06_0208110 (OKA09424.1; 4063 aa, + strand): non-ribosomal peptide synthetase. predicted role: biosynthetic; domain order NRPS-COM_Nterm - Cglyc - AMP-binding - PCP - Epimerization - TIGR01720 - Cglyc - AMP-binding - PCP - Epimerization - TIGR01720 - Cglyc - AMP-binding - PCP
- ATP06_0208115 (OKA09425.1; 1858 aa, + strand): non-ribosomal peptide synthetase. predicted role: biosynthetic; domain order NRPS-COM_Nterm - Cglyc - AMP-binding - PCP - X - Thioesterase
- ATP06_0208120 (OKA09426.1; 69 aa, + strand): MbtH family protein. predicted role: biosynthetic, additional
- ATP06_0208125 (OKA09427.1; 391 aa, + strand): cytochrome. predicted role: biosynthetic, additional; domains p450
- ATP06_0208130 (OKA09428.1; 398 aa, + strand): cytochrome. predicted role: biosynthetic, additional; domains p450
- ATP06_0208135 (OKA09429.1; 406 aa, + strand): cytochrome. predicted role: biosynthetic, additional; domains p450
- ATP06_0208140 (OKA09430.1; 491 aa, + strand): tryptophan halogenase. predicted role: biosynthetic, additional; domains Trp_halogenase
- ATP06_0208145 (OKA09431.1; 396 aa, + strand): glycosyl transferase. predicted role: biosynthetic, additional; domains Glyco_transf_28
- ATP06_0208150 (OKA09432.1; 414 aa, + strand): glycosyl transferase. predicted role: biosynthetic, additional; domains Glyco_transf_28
- ATP06_0208155 (OKA09433.1; 410 aa, + strand): glycosyl transferase. predicted role: biosynthetic, additional; domains Glyco_transf_28
- ATP06_0208160 (OKA09434.1; 408 aa, + strand): SAM-dependent methyltransferase
- ATP06_0208165 (OKA09662.1; 274 aa, + strand): PIG-L family deacetylase. predicted role: biosynthetic, additional; domains PIG-L
- ATP06_0208170 (OKA09663.1; 273 aa, + strand): SAM-dependent methyltransferase. predicted role: biosynthetic, additional
- ATP06_0208175 (OKA09435.1; 428 aa, - strand): GntR family transcriptional regulator. predicted role: biosynthetic, additional; domain order Aminotran_1_2
- ATP06_0208180 (OKA09436.1; 276 aa, + strand): alpha/beta hydrolase. predicted role: biosynthetic, additional; domains PF00561, Abhydrolase_6
- ATP06_0208185 (OKA09664.1; 582 aa, + strand): non-ribosomal peptide synthetase. predicted role: biosynthetic; domain order AMP-binding - PCP
- ATP06_0208190 (OKA09437.1; 396 aa, + strand): NikQ protein. predicted role: biosynthetic, additional; domains p450
- ATP06_0208195 (OKA09438.1; 347 aa, + strand): 4-hydroxyphenylpyruvate dioxygenase
- ATP06_0208200 (OKA09439.1; 359 aa, + strand): alpha-hydroxy-acid oxidizing enzyme
- ATP06_0208205 (OKA09440.1; 449 aa, + strand): cation/H(+) antiporter. predicted role: transport
- ATP06_0208210 (OKA09441.1; 470 aa, + strand): NDP-hexose 2,3-dehydratase
- ATP06_0208215 (OKA09442.1; 322 aa, + strand): NAD-dependent epimerase/dehydratase. predicted role: biosynthetic, additional; domains RmlD_sub_bind
- ATP06_0208220 (OKA09443.1; 369 aa, + strand): daunorubicin biosynthesis sensory transduction protein DnrJ. predicted role: biosynthetic, additional; domain order Aminotran_5
- ATP06_0208225 (200 aa, + strand): dTDP-4-dehydrorhamnose 3,5-epimerase. predicted role: biosynthetic, additional; domains dTDP_sugar_isom
- ATP06_0208230 (OKA09444.1; 366 aa, + strand): type III polyketide synthase. predicted role: biosynthetic; domains Chal_sti_synt_N, Chal_sti_synt_C
- ATP06_0208235 (OKA09445.1; 220 aa, + strand): enoyl-CoA hydratase. domain order ECH
- ATP06_0208240 (OKA09446.1; 427 aa, + strand): enoyl-CoA hydratase. predicted role: biosynthetic, additional; domain order ECH
- ATP06_0208245 (OKA09447.1; 267 aa, + strand): enoyl-CoA hydratase. predicted role: biosynthetic, additional; domain order ECH
- ATP06_0208250 (OKA09448.1; 359 aa, + strand): 3-deoxy-7-phosphoheptulonate synthase

Assembly line
Modules named Unk have no recorded position, so they may be out of order or listed twice.
Module Unk01 on ATP06_0208105 (NRPS type1): adenylation selecting leucine [Structure-based inference; Sequence-based prediction]
Module Unk02 on ATP06_0208105 (NRPS type1): adenylation selecting R-beta-hydroxytyrosine [Structure-based inference; Sequence-based prediction]
Module Unk03 on ATP06_0208105 (NRPS type1): adenylation selecting asparagine [Structure-based inference; Sequence-based prediction]
Module Unk04 on ATP06_0208110 (NRPS type1): adenylation selecting 4-hydroxyphenylglycine [Structure-based inference; Sequence-based prediction]
Module Unk05 on ATP06_0208110 (NRPS type1): adenylation selecting 4-hydroxyphenylglycine [Structure-based inference; Sequence-based prediction]
Module Unk06 on ATP06_0208110 (NRPS type1): adenylation selecting R-beta-hydroxytyrosine [Structure-based inference; Sequence-based prediction]
Module Unk07 on ATP06_0208115 (NRPS type1): adenylation selecting 3,5-dihydroxyphenylglycine [Structure-based inference; Sequence-based prediction]
Module Unk08 on ATP06_0208185 (NRPS type1): adenylation selecting tyrosine [Structure-based inference; Sequence-based prediction]

References: PMID 17978218

This cluster makes decaplanin (MIBiG BGC0001459).

Compounds
- decaplanin: C72H86ClN9O28, 1559.5271 Da; SMILES CC1C(C(C(C(O1)OC2C(C(C(OC2OC3=C4C=C5C=C3OC6=C(C=C(C=C6)C(C(C(=O)NC(C(=O)NC5C(=O)NC7C8=CC(=C(C=C8)O)C9=C(C=C(C=C9C(NC(=O)C(C(C1=CC=C(O4)C=C1)OC1CC(C(C(O1)C)O)(C)N)NC7=O)C(=O)O)O)O)CC(=O)N)NC(=O)C(CC(C)C)NC)O)Cl)CO)O)O)O)O)O; bioactivity: antibacterial; structure evidence: Mass spectrometry; database ids pubchem:195570